Possible Homo sapiens genes, matched automatically to the figure's text: PIK3CD, CSH2, PIK3R3, PIK3CB, PIK3CA, PIK3CG, PIK3R5, SART3, PIK3R4, PIK3R6

Caption: The mechanism of pCaM activating PI3Kα. Given here is a schematic illustration of PI3Kα activation by pCaMs with extended and collapsed conformations. pCaM with the populated extended conformation targets the nSH2 domain, releasing its autoinhibition. Extended pCaM extracts K-Ras4B from membranes and undergoes a conformational change into collapsed conformation. The collapsed state is the favored conformation for cSH2, allosterically activating PI3Kα. Upon the activation by pCaM, PI3K binds to membranes and catalyzes the PIP2 to PIP3, to which Akt binds to execute the proliferation pathway. K-Ras4B binds phospholipids selectively. The inner plasma membrane leaflet is enriched with anionic phospholipids such as phosphatidylserine and phosphatidylinositol. K-Ras4B activation level in cancer cells has been linked to phosphatidylserine (). To see this figure in color, go online.
Paper: Phosphorylated Calmodulin Promotes PI3K Activation by Binding to the SH2 Domains. Mingzhen Zhang, et al. Biophys J. 2017 Nov 7;113(9):1956-1967. PMC5685777, Figure 8
Pathway figure: The mechanism of pCaM activating PI3KA
